Phospholipids
Mus musculus, Comparative Toxicogenomics Database, MeSH D010743

Phospholipids results in increased expression of mRNA:
- Ccl2, Ccl3, Ccl4, Ccl5, Cxcl10, Cxcl2 (PMID 11937571)

Phospholipids results in increased phosphorylation of protein:
- Akt1, Gsk3b (PMID 15956784)

Phospholipids results in increased expression of protein:
- Alox5 (PMID 11937571)

Phospholipids results in increased localization of protein:
- Slc2a1 (PMID 15956784)

Interactions in context:
- ABCB4 protein affects the export of Phospholipids (PMID 15019087)
- 1-Butanol inhibits the reaction [Phospholipids results in increased phosphorylation of AKT1 protein] (PMID 15956784)
- 2-(4-morpholinyl)-8-phenyl-4H-1-benzopyran-4-one inhibits the reaction [Phospholipids results in increased phosphorylation of AKT1 protein] (PMID 15956784)
- CCL2 protein promotes the reaction [Phospholipids results in increased expression of CCL3 mRNA] (PMID 11937571)
- CCL2 protein promotes the reaction [Phospholipids results in increased expression of CCL4 mRNA] (PMID 11937571)
- CCL2 protein promotes the reaction [Phospholipids results in increased expression of CCL5 mRNA] (PMID 11937571)
- CCL2 protein promotes the reaction [Phospholipids results in increased expression of CXCL2 mRNA] (PMID 11937571)
- CCL2 protein results in increased susceptibility to Phospholipids (PMID 11937571)
- NR1H4 gene mutant form promotes the reaction [Ozone results in increased abundance of Phospholipids] (PMID 32984886)
- [NR5A2 gene mutant form results in increased susceptibility to Dietary Fats] which results in increased abundance of Phospholipids (PMID 29515023)
- 1-Butanol inhibits the reaction [Phospholipids results in increased localization of SLC2A1 protein] (PMID 15956784)
- 2-(4-morpholinyl)-8-phenyl-4H-1-benzopyran-4-one inhibits the reaction [Phospholipids results in increased localization of SLC2A1 protein] (PMID 15956784)
- SMAD3 protein results in increased metabolism of Phospholipids (PMID 23034213)

Effects on cell and tissue processes:
- [6F peptide results in decreased lipid oxidation] which results in decreased abundance of Phospholipids metabolite, in Jejunum (PMID 29899427)
- [sodium arsenite results in decreased phospholipid homeostasis] which results in increased abundance of Phospholipids, in Serum (PMID 31532247)
- [sodium arsenite results in decreased phospholipid homeostasis] which results in increased abundance of Phospholipids, in Liver (PMID 31532247)
- [1-Naphthylisothiocyanate results in increased phospholipid metabolic process] which results in increased abundance of Phospholipids, in Serum (PMID 29737914)
- AHR protein affects the reaction [[1-Naphthylisothiocyanate results in increased phospholipid metabolic process] which results in increased abundance of Phospholipids], in Serum (PMID 29737914)
- [naphthalene affects phospholipid metabolic process] which affects the abundance of Phospholipids metabolite, in Lung (PMID 34498071)
- [[TNF protein affects the susceptibility to Bleomycin] which affects phospholipid metabolic process] which affects the abundance of Phospholipids, in Lung (PMID 33647319)
- [22-hydroxycholesterol co-treated with Alitretinoin] inhibits the reaction [[8-((4-chlorophenyl)thio)cyclic-3',5'-AMP results in increased positive regulation of lipid transport] which results in increased export of Phospholipids], in Macrophages, Cell Line (PMID 16415093)
- [8-((4-chlorophenyl)thio)cyclic-3',5'-AMP results in increased positive regulation of lipid transport] which results in increased export of Phospholipids, in Macrophages, Cell Line (PMID 16415093)
- Cholesterol, LDL inhibits the reaction [[8-((4-chlorophenyl)thio)cyclic-3',5'-AMP results in increased positive regulation of lipid transport] which results in increased export of Phospholipids], in Macrophages, Cell Line (PMID 16415093)
- mevastatin inhibits the reaction [[8-((4-chlorophenyl)thio)cyclic-3',5'-AMP results in increased positive regulation of lipid transport] which results in increased export of Phospholipids], in Macrophages, Cell Line (PMID 16415093)
- pitavastatin inhibits the reaction [[8-((4-chlorophenyl)thio)cyclic-3',5'-AMP results in increased positive regulation of lipid transport] which results in increased export of Phospholipids], in Macrophages, Cell Line (PMID 16415093)
- [Ozone affects regulation of phospholipid metabolic process] which results in increased secretion of Phospholipids, in Lung (PMID 39798125)
